Reaction: N-MobA-C-MocA + PaoD = Enzyme-ligand complex
Not balanced or not checked.
Compounds:
- N-MobA-C-MocA (MNXM1137202; sabiorkM:31442)
- PaoD (MNXM1137204; sabiorkM:31444)
- Enzyme-ligand complex (MNXM162296; sabiorkM:29030)

The same reaction in each source database:
- SABIO-RK: N-MobA-C-MocA + PaoD = Enzyme-ligand complex

Names: molybdenum cofactor guanylyltransferase
EC numbers: 2.7.7.77 (molybdenum cofactor guanylyltransferase)
Source identifiers: SABIO-RK 15332
MetaNetX MNXR194792
